Reaction: an N3-methylcytosine32 in tRNASer + S-adenosyl-L-homocysteine = a cytosine32 in tRNAthr + S-adenosyl-L-methionine
Mass and charge balanced.
Compounds:
- an N3-methylcytosine32 in tRNASer (MNXM1091392; metacycM:N3-Methylcytosine-32-tRNA-Sers), C10H14N3O11P2*2, charge -1, SMILES [*]OP(=O)([O-])OC[C@H]1O[C@@H](N2C=CC(N)=[N+](C)C2=O)[C@H](O)[C@@H]1OP(=O)([O-])O[*]
- S-adenosyl-L-homocysteine (MNXM1102167; chebi:57856), C14H20N6O5S, charge 0, SMILES NC1=NC=NC2=C1N=CN2[C@@H]1O[C@H](CSCC[C@H]([NH3+])C(=O)[O-])[C@@H](O)[C@H]1O
- a cytosine32 in tRNAthr (MNXM114618; metacycM:Cytosine-32-tRNA-Thrs), C9H11N3O11P2*2, charge -2, SMILES [*]OP(=O)([O-])OC[C@H]1O[C@@H](N2C=CC(N)=NC2=O)[C@H](O)[C@@H]1OP(=O)([O-])O[*]
- S-adenosyl-L-methionine (MNXM1363767; chebi:59789), C15H23N6O5S, charge 1, SMILES C[S+](CC[C@H]([NH3+])C(=O)[O-])C[C@H]1O[C@@H](N2C=NC3=C2N=CN=C3N)[C@H](O)[C@@H]1O

The same reaction in each source database:
- MetaCyc: S-adenosyl-L-methionine + a cytosine32 in tRNAthr => an N3-methylcytosine32 in tRNAthr + S-adenosyl-L-homocysteine

Names: S-adenosyl-L-methionine:tRNAThr (cytosine32-N3)-methyltransferase; tRNA(Thr) (cytosine(32)-N(3))-methyltransferase
EC numbers: 2.1.1.268 (tRNA(Thr) (cytosine(32)-N(3))-methyltransferase)
Source identifiers: MetaCyc RXN-13998
MetaNetX MNXR118469
